A compound

Properties:
  Formula: C17H28N4O16P2
  Exact mass: 606.0976
  Mol weight: 606.37

Reactions:
  (3R)-3-Hydroxyacyl-[acyl-carrier protein] + this compound <=> Acyl-carrier protein + UDP-2-acetamido-2,3-dideoxy-3-{[(3R)-3-hydroxyacyl]amino}-alpha-D-glucopyranose (R12931, EC 2.3.1.305)
  this compound + 2-Oxoglutarate <=> UDP-2-acetamido-3-dehydro-2-deoxy-alpha-D-glucopyranose + L-Glutamate (R12936, EC 2.6.1.122)

This compound is UDP-2-acetamido-3-amino-2,3-dideoxy-alpha-D-glucopyranose.
KEGG compound C22427
Also called: UDP-GlcNAc3N

Cross-references:
  PubChem: 497619786
